Disease: Acromesomelic dysplasia
KEGG disease H02543
Category: Congenital malformation

Acromesomelic dysplasia (AMD) is a group of autosomal recessive form of skeletal disorders characterized by dwarfism associated with anomalies of middle and distal segments of the extremities. Mutations in four genes (GDF5, NPR2, BMPR1B, and PRKG2) have been reported to cause different forms of AMD.

Genes
* (AMD1) NPR2 (natriuretic peptide receptor 2)
* (AMD2) GDF5 (growth differentiation factor 5)
* (AMD3) BMPR1B (bone morphogenetic protein receptor type 1B)
* (AMD4) PRKG2 (protein kinase cGMP-dependent 2)

Pathways
* cGMP-PKG signaling pathway (hsa04022)
* TGF-beta signaling pathway (hsa04350)
* Hippo signaling pathway (hsa04390)

Networks
* Hormone/cytokine signaling (nt06325)
* TGFB signaling (nt06507)

Subgroups
* Acromesomelic dysplasia, Maroteaux type (AMD1)
* Grebe dysplasia (AMD2)
* Acromesomelic dysplasia 2B (AMD2B)
* Acromesomelic dysplasia, Demirhan type (AMD3)

Classification
* Human diseases in ICD-11 classification > 20 Developmental anomalies > Multiple developmental anomalies or syndromes > LD24  Syndromes with skeletal anomalies as a major feature
* Pathway-based classification of diseases > Signal transduction > nt06507  TGFB signaling
* Pathway-based classification of diseases > Endocrine system > nt06325  Hormone/cytokine signaling

Cross-references
* ICD-11: LD24.9
* ICD-10: Q77.8
* OMIM: 602875 200700 228900 201250 609441 619636

References
* Khan S et al. Genetics of human isolated acromesomelic dysplasia. Eur J Med Genet 59:198-203 (2016) PMID:26926249 [AMD1-3]
* Diaz-Gonzalez F et al. Biallelic cGMP-dependent type II protein kinase gene (PRKG2) variants cause a novel acromesomelic dysplasia. J Med Genet jmedgenet-2020-107177 (2020) PMID:33106379 [AMD4]
